A biosynthetic gene cluster
Organism: Kitasatospora cystarginea (NCBI taxon 58350)
Biosynthetic class: other
Locus: KY249117.1. Evidence linking the locus to the compound: Knock-out studies; Enzymatic assays
Annotation: completeness complete, quality questionable.

Genes, in cluster order
- ARO49558.1 (286 aa, + strand): alpha/beta hydrolase. predicted role: biosynthetic, additional; domains PF00561, Abhydrolase_6
- cysA (ARO49559.1; 550 aa, - strand): 2-IPM synthase. predicted role: biosynthetic; domains HMGL-like
- cysB (ARO49560.1; 479 aa, - strand): MFS transporter. predicted role: transport
- cysC (ARO49561.1; 392 aa, - strand): AMP-dependent synthetase. predicted role: biosynthetic; domain order AMP-binding
- cysD (ARO49562.1; 333 aa, - strand): ATP-dependent carboxylate-amide ligase. predicted role: biosynthetic, additional; domains RimK, Dala_Dala_lig_C
- cysE (ARO49563.1; 271 aa, - strand): methylesterase. predicted role: biosynthetic, additional; domains PF00561, Abhydrolase_6
- cysF (ARO49564.1; 491 aa, - strand): AMP-dependent synthetase. predicted role: biosynthetic; domain order AMP-binding
- cysG (ARO49565.1; 228 aa, - strand): SAM-dependent methyltransferase. predicted role: biosynthetic, additional
- cysH (ARO49566.1; 309 aa, - strand): LysR family transcription regulator. predicted role: regulatory
- ARO49567.1 (342 aa, - strand): 3-oxoacyl-ACP synthase. predicted role: biosynthetic, additional; domains fabH

References: PMID 28452105, PMID 25769015

This cluster makes cystargolide A, cystargolide B (MIBiG BGC0001440).

Compounds
- cystargolide A: C18H30N2O6, 370.2104 Da; SMILES CC[C@H](C)[C@H](NC(=O)[C@@H](NC(=O)C1OC(=O)C1C(C)C)C(C)C)C(O)=O; bioactivity: cytotoxic, inhibitor; structure evidence: NMR; Mass spectrometry; database ids npatlas:NPA04240, pubchem:122204527
- cystargolide B: C17H28N2O6, 356.1947 Da; SMILES CC(C)[C@H](NC(=O)[C@@H](NC(=O)C1OC(=O)C1C(C)C)C(C)C)C(O)=O; bioactivity: cytotoxic, inhibitor; structure evidence: NMR; Mass spectrometry; database ids npatlas:NPA019521, pubchem:122204528